MIBiG BGC0002081: streptoketide A, streptoketide B, streptoketide C, S2502 and 2 more

Organism: Streptomyces sp. Tue6314 (NCBI taxon 2602572)
Biosynthetic class: PKS
Locus: MK424349.1, positions 5927-26330. Evidence linking the locus to the compound: Heterologous expression
Annotation: completeness complete, quality questionable.

Compounds
- streptoketide A: SMILES CCC(O)=CC1=CC2=C3C(=CC4=CC=CC(=O)C4=C3O1)C[C@@H](CC(=O)O)O2; bioactivity: antiviral (anti-HIV); structure evidence: NMR; database ids npatlas:NPA032109
- streptoketide B: SMILES CCC(O)=CC1=CC2=C3C(=CC4=CC=CC(=O)C4=C3O1)C[C@@H](CC(=O)OC)O2; bioactivity: antiviral (anti-HIV); structure evidence: NMR; database ids npatlas:NPA032110
- streptoketide C: SMILES OC1=C2C(C[C@@H](CC(O)=O)OC2=O)=CC3=C1C(O)=CC=C3; bioactivity: antiviral (anti-HIV); structure evidence: NMR
- S2502: SMILES O=C(C)/C=C1OC2=C(C(O[C@H](CC(O)=O)C3)=C\1)C3=CC4=C2C(O)=CC=C4; bioactivity: antiviral (anti-HIV); structure evidence: NMR
- S2507: SMILES O=C(C)/C=C1OC2=C(C(O[C@H](CC(OC)=O)C3)=C\1)C3=CC4=C2C(O)=CC=C4; structure evidence: NMR
- UWM5: SMILES OC1=C(C(C2=C(CC(O3)=CC(O)=CC3=O)C=CC=C2O)=O)C(CC)=CC(O)=C1; structure evidence: NMR

Genes, in cluster order
- QED90611.1 (81 aa, - strand): acyl carrier protein. predicted role: biosynthetic, additional; domain order ACP
- QED90612.1 (422 aa, - strand): ketosynthase chain-length factor. predicted role: biosynthetic; domain order PKS_KS(Iterative-KS)
- QED90637.1 (423 aa, - strand): beta-ketoacyl-[acyl-carrier-protein] synthase family protein. predicted role: biosynthetic; domain order PKS_KS(Iterative-KS)
- QED90613.1 (167 aa, + strand): MarR family transcriptional regulator. predicted role: regulatory
- QED90614.1 (151 aa, + strand): putative cyclase
- QED90615.1 (268 aa, - strand): SARP family transcriptional regulator. predicted role: regulatory
- QED90616.1 (518 aa, - strand): cholesterol oxidase
- QED90617.1 (224 aa, - strand): SAM-dependent methyltransferase. predicted role: biosynthetic, additional; domains Methyltransf_3
- QED90618.1 (267 aa, + strand): ketoacyl reductase. predicted role: biosynthetic, additional; domain order PKS_KR
- QED90619.1 (347 aa, + strand): putative cyclase. predicted role: biosynthetic, additional; domain order Polyketide_cyc2 - Polyketide_cyc2
- QED90620.1 (615 aa, + strand): AMP-dependent ligase. predicted role: biosynthetic, additional; domain order AMP-binding
- QED90621.1 (246 aa, + strand): short-chain dehydrogenase/reductase SDR. predicted role: biosynthetic, additional; domain order PKS_KR
- QED90622.1 (263 aa, + strand): short-chain dehydrogenase. predicted role: biosynthetic, additional; domains adh_short_C2
- QED90623.1 (417 aa, + strand): FAD-binding monooxygenase. predicted role: biosynthetic, additional
- QED90624.1 (257 aa, + strand): putative cyclase
- QED90625.1 (328 aa, + strand): aldo/keto reductase. predicted role: biosynthetic, additional
- QED90626.1 (343 aa, - strand): 3-oxoacyl-ACP synthase III. predicted role: biosynthetic; domains ksIII
- QED90627.1 (333 aa, + strand): acyltransferase domain-containing protein. predicted role: biosynthetic, additional; domain order PKS_AT
- QED90628.1 (536 aa, + strand): methylmalonyl-CoA carboxyltransferase. predicted role: biosynthetic, additional

References: doi:10.1021/acs.joc.9b02741